PKIA: pathway-derived functional interactions
Reactome functional interaction network. Organism: Homo sapiens.

- PKIA is acted on by [expression control] GATA2.